Increased, Triglyceride formation
Key event 454, AOP-Wiki

Level of organisation: Cellular
Cell type: hepatocyte
Component: process triglyceride biosynthetic process (GO:0019432), object triglyceride (CHEBI:17855), action increased
Component: process biosynthetic process (GO:0009058), object triglyceride (CHEBI:17855), action increased
Upstream events: Up Regulation, SCD-1; Accumulation, Fatty acid; Increased, Fatty acid influx
Downstream events: Increase, Liver steatosis

Part of:
- NR1I3 (CAR) suppression leading to hepatic steatosis (AOP 58, as key event)
- NR1I2 (Pregnane X Receptor, PXR)  activation leading to hepatic steatosis (AOP 60, as key event)